C1a-C1b:*-O1a:C1c-C1c; C1y-C8x:O1a-*:C1y+C2y-C8y+C8y; C1y-C8y:*-*:C1a+C1y+C2y-C1a+C8x+C8y
KEGG reaction class RC01559 (atom-type changes at the reaction centre, the different atoms and the matched atoms)

[Substrate-product pairs]
  Proansamycin X / Protorifamycin I

[Reactions]
  Proansamycin X <=> Protorifamycin I (R06597)
